Insulin-PI3K-Akt signaling in AD
The Insulin/Akt Signaling Pathway Is Targeted by Intracellular β-Amyloid. Han-Kyu Lee, et al. Mol Biol Cell. 2009 Mar 1;20(5):1533-1544. PMC2649265, F8

Model of insulin-PI3K-Akt signaling in AD. Intracellular Aβ is depicted to interfere with Akt activation by PDK-1 via two possible mechanisms. This may occur at a possible hydrophobic interaction site between Akt and PDK or directly through inhibition of the ATP-dependent kinase's ability to phosphorylate T308 of Akt. PH, pleckstrin homology domain; RD, regulatory domain; KD, kinase domain; G, growth factor (insulin; IGF-I); IR, insulin receptor; IRS-1, insulin receptor substrate-1; PI3K, phosphoinositide 3′ kinase; PIP3, PI(3,4,5)P3 (phosphoinositide phosphate, see inset for details); mTOR, mammalian target of rapamycin;, phosphorylated residues; ●, phosphorylated inositide (see inset).

Candidate Homo sapiens genes, from OCR of the figure and alias matching: INS, IGF1, PDK1, IRS1, MTOR, RICTOR, PDK2, COCH, GSK3B
